USH1C (Usher syndrome 1C (autosomal recessive, severe))
Signalling relations curated in SPIKE. Organism: Homo sapiens.

Interacts with: CDH23 (IP) [PMID 15590703, 16713569]; PCDH15 [PMID 15590703]; QKI (IP) [PMID 16713569]; USH1G (IP) [PMID 12588794, 16713569, 17936325]; USHBP1 (Y2H) [PMID 11311560]; USH1C (Y2H) [PMID 12407180]; USH1C (Y2H) [PMID 12407180]; MYO7A (IP) [PMID 16713569, 17567809]